Schematic plot of lncRNAs expressed in NSCLCs and their functions
Long non-coding RNAs in non-small cell lung cancer as biomarkers and therapeutic targets. Jing Chen, et al. J Cell Mol Med. 2014 Dec;18(12):2425-2436. PMC4302648, F4

Schematic plot of lncRNAs expressed in NSCLCs and their functions. (A) The function pathways of two lncRNAs: CCAT2 and AK126698; (B) The function pathway of HOTAIR; (C) The function pathways of three lncRNAs: MALAT1, GAS6-AS1 and MEG3; (D) The function pathway of BANCR. Detailed descriptions are in the main text.

Automatic matches of the figure's words to Homo sapiens gene names (unchecked): CCAT2, HOTAIR, TCF7L2, NKD2, MYC, BANCR, MEG3, CDH1, CDH2, GAS6
